Reaction: FADH2 (MNXM1105762) + sphing-4-enine (MNXM1364420) + 3 H(+) (MNXM1) = FAD (MNXM1364149) + sphinganine (MNXM733692)
Mass and charge balanced.
Compounds:
- FADH2 (MNXM1105762; chebi:58307), C27H33N9O15P2, charge -2, SMILES CC1=CC2=C(C=C1C)N(C[C@H](O)[C@H](O)[C@H](O)COP(=O)([O-])OP(=O)([O-])OC[C@H]1O[C@@H](N3C=NC4=C3N=CN=C4N)[C@H](O)[C@@H]1O)C1=C(N2)C(=O)NC(=O)N1
- sphing-4-enine (MNXM1364420; chebi:26743), C18H37NO2, charge 0, SMILES CCCCCCCCCCCCCC=C[C@@H](O)[C@@H](N)CO
- H(+) (MNXM1; mnx:PROTON), H, charge 1, SMILES [H+]
- FAD (MNXM1364149; chebi:57692), C27H33N9O15P2, charge 0, SMILES CC1=CC2=C(C=C1C)N(C[C@H](O)[C@H](O)[C@H](O)COP(=O)(O)OP(=O)(O)OC[C@H]1O[C@@H](N3C=NC4=C3N=CN=C4N)[C@H](O)[C@@H]1O)C1=NC(=O)NC(=O)C1=N2
- sphinganine (MNXM733692; chebi:57817), C18H40NO2, charge 1, SMILES CCCCCCCCCCCCCCC[C@@H](O)[C@@H]([NH3+])CO

The same reaction in each source database:
- BiGG: Flavin adenine dinucleotide reduced + Sphingosine cytosol = Flavin adenine dinucleotide oxidized + Sphinganine C18H40NO2

Names: Sphinganine oxidoreductase
EC numbers: 1.3.99.-
Source identifiers: BiGG SGOR
MetaNetX MNXR198636
